UDP-N-acetyl-alpha-D-glucosamine biosynthesis in Francisella tularensis subsp. novicida (strain ATCC 15482 / CCUG 33449 / U112)

Class: Nucleotide-sugar biosynthesis

Sub-pathway: N-acetyl-alpha-D-glucosamine 1-phosphate from alpha-D-glucosamine 6-phosphate (route II)
Step 2 of 2: Bifunctional protein GlmU, gene glmU (FTN_0484), UniProt A0Q565, EC 2.7.7.23, 2.3.1.157
  alpha-D-glucosamine 1-phosphate + acetyl-CoA = N-acetyl-alpha-D-glucosamine 1-phosphate + CoA + H(+) [RHEA:13725]
  N-acetyl-alpha-D-glucosamine 1-phosphate + UTP + H(+) = UDP-N-acetyl-alpha-D-glucosamine + diphosphate [RHEA:13509]
  Cofactors: Mg(2+)
  Location: Cytoplasm
  Function: Catalyzes the last two sequential reactions in the de novo biosynthetic pathway for UDP-N-acetylglucosamine (UDP-GlcNAc). The C-terminal domain catalyzes the transfer of acetyl group from acetyl coenzyme A to glucosamine-1-phosphate (GlcN-1-P) to produce N-acetylglucosamine-1-phosphate (GlcNAc-1-P), which is converted into UDP-GlcNAc by the transfer of uridine 5-monophosphate (from uridine 5-triphosphate), a reaction catalyzed by the N-terminal domain.
  Evidence for the pathway: by sequence model

Sub-pathway: UDP-N-acetyl-alpha-D-glucosamine from N-acetyl-alpha-D-glucosamine 1-phosphate
Step 1 of 1: Bifunctional protein GlmU, gene glmU (FTN_0484), UniProt A0Q565, EC 2.7.7.23, 2.3.1.157
  alpha-D-glucosamine 1-phosphate + acetyl-CoA = N-acetyl-alpha-D-glucosamine 1-phosphate + CoA + H(+) [RHEA:13725]
  N-acetyl-alpha-D-glucosamine 1-phosphate + UTP + H(+) = UDP-N-acetyl-alpha-D-glucosamine + diphosphate [RHEA:13509]
  Cofactors: Mg(2+)
  Location: Cytoplasm
  Function: Catalyzes the last two sequential reactions in the de novo biosynthetic pathway for UDP-N-acetylglucosamine (UDP-GlcNAc). The C-terminal domain catalyzes the transfer of acetyl group from acetyl coenzyme A to glucosamine-1-phosphate (GlcN-1-P) to produce N-acetylglucosamine-1-phosphate (GlcNAc-1-P), which is converted into UDP-GlcNAc by the transfer of uridine 5-monophosphate (from uridine 5-triphosphate), a reaction catalyzed by the N-terminal domain.
  Evidence for the pathway: by sequence model
